# plasminogen activator inhibitor 2
KEGG ortholog K19821
Symbol: SERPINB2, PAI2

Pathways:
- Complement and coagulation cascades (map04610)

Genes in model organisms:
- Homo sapiens (human): SERPINB2
- Mus musculus (house mouse): Serpinb2
- Rattus norvegicus (rat): Serpinb2
